Pathway illustrations of some of the most important metabolic perturbations observed with proton irradiation
Metabolomic Profiling of Urine Samples from Mice Exposed to Protons Reveals Radiation Quality and Dose Specific Differences. Evagelia C. Laiakis, et al. Radiat Res. ;183(4):382-390. PMC4524563, FIG. 4

Pathway illustrations of some of the most important metabolic perturbations observed with proton irradiation. The TCA cycle is severely impacted, hence overall energy metabolism, while changes in the tyrosine pathway and particularly the catecholamines may impact cognitive abilities.
